Kawasaki disease
KEGG disease H01718
Also called: Mucocutaneous lymph node syndrome
Category: Immune system disease

Kawasaki disease (KD) is an acute systemic vasculitis of childhood that does not have a known cause or aetiology. KD is a self-limited illness that is not associated with the production of autoantibodies or the deposition of immune complexes, and it rarely recurs. The disease is believed to result from an aberrant inflammatory response to an infectious trigger in a genetically predisposed individual. Classic (typical) Kawasaki disease is diagnosed based on the presence of a fever lasting five or more days, accompanied by four out of five findings: bilateral conjunctival injection, oral changes such as cracked and erythematous lips and strawberry tongue, cervical lymphadenopathy, extremity changes such as erythema or palm and sole desquamation, and polymorphous rash. Incomplete (atypical) Kawasaki disease occurs in persons with fever lasting five or more days and with two or three of these findings. The standard treatment of acute KD is intravenous immunoglobulin (IVIG) infusion and aspirin. However, 10-20% of patients show resistance to IVIG therapy and present higher risk of coronary vasculitis. If there is no response to treatment, patients are given a second dose of IVIG with or without corticosteroids or other adjunctive treatment.

Classification
Human diseases in ICD-11 classification > 04 Diseases of the immune system > Nonorgan specific systemic autoimmune disorders > 4A44  Vasculitis

Cross-references
ICD-11: 4A44.5
MeSH: D009080

References
Hara T et al. Kawasaki disease: a matter of innate immunity. Clin Exp Immunol 186:134-143 (2016) doi:10.1111/cei.12832
Galeotti C et al. Predisposing factors, pathogenesis and therapeutic intervention of Kawasaki disease. Drug Discov Today 21:1850-1857 (2016) doi:10.1016/j.drudis.2016.08.004
Saguil A et al. Diagnosis and management of kawasaki disease. Am Fam Physician 91:365-71 (2015)
Rodriguez-Gonzalez M et al. Infliximab as rescue therapy in refractory Kawasaki disease. Ann Pediatr Cardiol 7:74-5 (2014) doi:10.4103/0974-2069.126578
